ODN A151
Mus musculus, Comparative Toxicogenomics Database, MeSH C000629751

Interactions in context:
- [ODN A151 co-treated with carnosol] inhibits the reaction [[Lipopolysaccharides results in increased susceptibility to bavachinin] which results in increased activity of and results in increased cleavage of CASP1 protein] (PMID 38969277)
- ODN A151 inhibits the reaction [[Lipopolysaccharides results in increased susceptibility to bavachinin] which results in increased activity of and results in increased cleavage of CASP1 protein] (PMID 38969277)
- [ODN A151 co-treated with carnosol] inhibits the reaction [[Lipopolysaccharides results in increased susceptibility to bavachinin] which results in increased expression of IL1B protein] (PMID 38969277)
- ODN A151 inhibits the reaction [[Lipopolysaccharides results in increased susceptibility to bavachinin] which results in increased expression of IL1B protein] (PMID 38969277)
